Candidate Homo sapiens genes, from OCR of the figure and alias matching: EGFR, EGF, BDNF, KRAS, GRB2, MTOR

Caption: Signaling pathway activated by EGFR and TRKB receptors resulting in cell proliferation. (A) TK receptors are activated by endogenous binding, initiating a cascade downstream of cell proliferation. After binding to the growth factor, TK receptors are phosphorylated and activate KRAS, which can activate HIF-1A via the MAPK or PI3K pathways. HIF-1A induces gene transcription leading to cell proliferation, cell survival, drug resistance, and angiogenesis. Adapted by Amatu et al., 2016 [25,43]. (B) EGFR and TRKB crosstalk; cetuximab drug binding and EGFR receptor inhibition, blocking EGFR-dependent downstream cascade. TRKB activation, initiating cell proliferation processes, even when cetuximab treatment inhibits EGFR. Adapted by Gotz and Sentner, 2014 [23]. (C) Process of cell proliferation and targeting of drugs that act on cellular microtubules, blocking the cellular division process in the G2–M phase in the anaphase stage, causing cell death. Adapted by Souza, MVN 2004 [41]. (D) Polymerization and depolymerization process of alpha and beta tubulin heterodimers, forming cell microtubules, which are crucial for cell division; paclitaxel binding in alpha–beta tubulin heterodimers, leading to microtubule stabilization and causing cell death. Adapted by Souza, MVN 2004 [41] and Sueth-Santiago, V et al., 2017 [44]
Paper: Cetuximab and Paclitaxel Drug Response in Head and Neck Tumor Stem Cells. Vilson Serafim Júnior, et al. Biomolecules. 2025 Mar;15(3). PMC11940455, F5
Pathway figure: Signaling pathway activated by EGFR and TRKB receptors resulting in cell proliferation
